Organism: Rattus norvegicus
Source: PhosphoSitePlus regulatory sites

Modified sites with a known effect (2):
- S1150 phosphorylation: LTNPPSLsPIRRKGK | process: apoptosis, inhibited | note: regulates neuronal death through a p53-dependent pathway | PMID 17611284
- S1170 phosphorylation: EQTSTPMsPKKGGEA | process: apoptosis, inhibited | note: regulates neuronal death through a p53-dependent pathway | PMID 17611284

Protein: Htt (huntingtin)
Protein type: Cytoskeletal
UniProt: P51111
